Compound: Arecatannin A2
KEGG compound C17893

Properties:
- Formula: C60H50O24
- Exact mass: 1154.2692
- Mol weight: 1155.02

Cross-references:
- PubChem: 163311886
- KNApSAcK: C00009106
